# sigH regulon

Organism: Mycobacterium tuberculosis H37Rv
Source: CoryneRegNet 7

Activated targets (10):
Operon starting at Rv1874
  - Rv1875, hypothetical protein: experimental (Minch et al. 2015), PMID 25581030
- Rv2466c, hypothetical protein: site AACGCCGGCGCA, experimental (Minch et al. 2015), PMID 25581030
- PPE56 (Rv3350c), PPE family protein PPE56: site GGCAATGCGAGCAAA, experimental (Minch et al. 2015), PMID 25581030
- trxB2 (Rv3913), thioredoxin reductase: site TTTCGAGTGCGAGGGC, experimental (Minch et al. 2015), PMID 25581030
Operon starting at Rv1470
  - trxB1 (Rv1471), thioredoxin: experimental (Minch et al. 2015), PMID 25581030
- papA4 (Rv1528c), polyketide synthase associated protein PapA: site TTCCACATGCCGG, experimental (Minch et al. 2015), PMID 25581030
- pepN (Rv2467), aminopeptidase PepN: experimental (Minch et al. 2015), PMID 25581030
- Rv2707, hypothetical protein: experimental (Minch et al. 2015), PMID 25581030
Operon starting at Rv3201c
  - moeB1 (Rv3206c), adenylyltransferase/sulfurtransferase MoeZ: site TTGGTTGAGGCCGC, experimental (Minch et al. 2015), PMID 25581030
Operon starting at Rv3221A
  - sigH (Rv3223c), ECF RNA polymerase sigma factor SigH: experimental (Minch et al. 2015), PMID 25581030

Repressed targets (1):
- rpsF (Rv0053), 30S ribosomal protein S6: experimental (Minch et al. 2015), PMID 25581030

Regulator gene: Rv3223c, ECF RNA polymerase sigma factor SigH
